MNXR134690: reaction in the MetaNetX namespace

Reaction: Apigeninidin (MNXM1368493) = apiforol (MNXM739560)
Not balanced or not checked.
Compounds:
- Apigeninidin (MNXM1368493; seedM:cpd05481), C15H10O4, charge 0, SMILES O=C1C=C(O)C2=CC=C(C3=CC=C(O)C=C3)OC2=C1
- apiforol (MNXM739560; chebi:74812), C15H14O5, charge 0, SMILES OC1=CC=C([C@@H]2CC(O)C3=C(C=C(O)C=C3O)O2)C=C1

The same reaction in each source database:
- ModelSEED rxn04460: Apiforol = Apigeninidin
